GJD3
Organism: Homo sapiens
Protein name: Gap junction delta-3 protein

Ligands in cell-cell communication lists:
Calcium: listed by MEBOCOST; metabolite channel
GJD3 (Gap junction delta-3 protein): listed by NeuronChatDB; Gap junction protein
Octanol: listed by MetaLinksDB; metabolite inhibition